dTDP-beta-L-rhamnose:alpha-D-galactosyl-diphospho-ditrans,octacis-undecaprenol 3-alpha-rhamnosyltransferase (configuration-inverting)
KEGG reaction R12739

## Equation
dTDP-L-rhamnose + alpha-D-Galactosyl-diphospho-ditrans,octacis-undecaprenol <=> dTDP + G13156

## Compounds
- dTDP (C00363, C10H16N2O11P2)
- dTDP-L-rhamnose (C03319, C16H26N2O15P2)

## Enzymes
- dTDP-Rha:alpha-D-Gal-diphosphoundecaprenol alpha-1,3-rhamnosyltransferase (EC 2.4.1.377)
